Styrene degradation (SABIO-RK pathway)

1. H2O + 2-Phenylacetamide <-> NH3 + Phenylacetic acid
   penicillin amidase (EC 3.5.1.11): Escherichia coli pac (P06875)
2. H+ + NADPH + O2 + FAD + Styrene <-> H2O + NADP+ + FADH2 + Styrene oxide
3. NADH + H+ + O2 + Styrene <-> NAD+ + Styrene cis-glycol
4. Pyruvate + Acetaldehyde <-> 4-Hydroxy-2-oxopentanoate
   4-hydroxy-2-oxovalerate aldolase (EC 4.1.3.39): Burkholderia xenovorans bphI (P51015), TTHB247 (Q53WH9); Burkholderia xenovorans LB400 bphI (P51015), bphJ (Q79AF6); Thermus thermophilus TTHB247 (Q53WH9), TTHB246 (Q53WI0), bphJ (Q79AF6)
   4-hydroxy-2-oxoheptanedioate aldolase (EC 4.1.2.52): Escherichia coli hpcH (Q47098)
   Aldehyde-lyases (EC 4.1.2): Escherichia coli hpcH (Q47098)
   4-hydroxy-4-methyl-2-oxoglutarate aldolase (EC 4.1.3.17): Pseudomonas putida Pput_1361 (A5W059)
   inhibitors (-): 2-Oxobutyrate; 2-Oxopentanoate; 4-Methyl-2-oxopentanoate; Glyoxylate; Oxalate; Pyruvate
   cofactors: Ca2+; Co2+; Coenzyme A; Mg2+; Mn2+; NAD+; NADH; NADP+; Ni2+
5. Lactoyl-CoA <-> H2O + Acryloyl-CoA
6. Acetate + Lactoyl-CoA <-> Acetyl-CoA + L-Lactate
7. Fumarate + Acetoacetate <-> H2O + 4-Fumarylacetoacetate
8. H+ + NADPH + O2 + 3-Hydroxyphenylacetate <-> H2O + NADP+ + Homogentisate
9. NADH + H+ + O2 + Phenylacetic acid <-> NAD+ + H2O + 2-Hydroxyphenylacetate
10. Styrene oxide <-> Phenylacetaldehyde
11. NAD+ + Styrene cis-glycol <-> NADH + H+ + 3-Vinylcatechol
12. Acetyl-CoA + Acrylate <-> Acetate + Acryloyl-CoA
   glutaconate CoA-transferase (EC 2.8.3.12): Acidaminococcus fermentans gctA (Q59111), gctB (Q59112)
13. O2 + Homogentisate <-> 4-Maleylacetoacetate
   homogentisate 1,2-dioxygenase (EC 1.13.11.5): Mus musculus
14. NADH + H+ + O2 + 2-Hydroxyphenylacetate <-> NAD+ + H2O + Homogentisate
15. NAD+ + H2O + Phenylacetaldehyde <-> NADH + H+ + Phenylacetic acid
   aldehyde dehydrogenase (NAD+) (EC 1.2.1.3): Bos taurus; Equus caballus ALDH2 (P12762); Homo sapiens ALDH2 (P05091), ADH1A (P07327); Rattus norvegicus
   aminobutyraldehyde dehydrogenase (EC 1.2.1.19): Escherichia coli patD (P77674)
   phenylacetaldehyde dehydrogenase (EC 1.2.1.39): Aromatoleum aromaticum ebA4954 (Q5P171)
16. O2 + 3-Vinylcatechol <-> 2-Hydroxy-6-oxoocta-2,4,7-trienoate
17. 4-Maleylacetoacetate <-> 4-Fumarylacetoacetate
18. H2O + 2-Hydroxy-6-oxoocta-2,4,7-trienoate <-> Acrylate + 2-Hydroxy-2,4-pentadienoate
19. NH3 + Acrylate <-> H2O + Acrylamide
   amidase (EC 3.5.1.4): Pseudomonas aeruginosa
20. H2O + 2-Hydroxy-2,4-pentadienoate <-> 4-Hydroxy-2-oxopentanoate
   2-oxopent-4-enoate hydratase (EC 4.2.1.80): Burkholderia xenovorans LB400 mhpD (Q13VU0); Escherichia coli mhpD (P77608)
   inhibitors (-): Oxalate; Pyruvate
   cofactors: Mg2+; Mn2+
21. Acrylamide <-> H2O + Acrylonitrile
22. 2 H2O + Acrylonitrile <-> NH3 + Acrylate